Reaction: GTP + beta-L-fucose 1-phosphate + H(+) = diphosphate + GDP-beta-L-fucose
Mass and charge balanced.
Compounds:
- GTP (MNXM1103553; chebi:37565), C10H12N5O14P3, charge -4, SMILES NC1=NC2=C(N=CN2[C@@H]2O[C@H](COP(=O)([O-])OP(=O)([O-])OP(=O)([O-])[O-])[C@@H](O)[C@H]2O)C(=O)N1
- beta-L-fucose 1-phosphate (MNXM1107990; chebi:57268), C6H11O8P, charge -2, SMILES C[C@@H]1O[C@H](OP(=O)([O-])[O-])[C@@H](O)[C@H](O)[C@@H]1O
- H(+) (MNXM1; mnx:PROTON), H, charge 1, SMILES [H+]
- diphosphate (MNXM11; chebi:33019), HO7P2, charge -3, SMILES [H]OP(=O)([O-])OP(=O)([O-])[O-]
- GDP-beta-L-fucose (MNXM1364176; chebi:57273), C16H23N5O15P2, charge -2, SMILES C[C@@H]1O[C@H](OP(=O)([O-])OP(=O)([O-])OC[C@H]2O[C@@H](N3C=NC4=C3N=C(N)NC4=O)[C@H](O)[C@@H]2O)[C@@H](O)[C@H](O)[C@@H]1O

The same reaction in each source database:
- KEGG: GTP + L-Fucose 1-phosphate <=> Diphosphate + GDP-L-fucose
- MetaCyc: beta-L-fucose 1-phosphate + GTP + H+ => GDP-beta-L-fucose + diphosphate
- Rhea: beta-L-fucose 1-phosphate + GTP + H(+) = GDP-beta-L-fucose + diphosphate
- ModelSEED: GTP + L-Fucose 1-phosphate = PPi + GDP-beta-L-fucose

Names: GTP:beta-L-fucose-1-phosphate guanylyltransferase; fucose-1-phosphate guanylyltransferase
EC numbers: 2.7.7.30 (fucose-1-phosphate guanylyltransferase)
Source identifiers: KEGG R01951, MetaCyc 2.7.7.30-RXN, Rhea 13549, ModelSEED rxn44015
MetaNetX MNXR198188
